micF
Escherichia coli K-12 MG1655, sRNATarBase 3

Regulator gene: ncRNA

Repressed targets (4):
- ompF, outer membrane porin F: mRNA target, target positions -16..10; sRNA positions 1..33
- lrp, DNA-binding transcriptional dual regulator Lrp: mRNA target, target positions 266..279; sRNA positions 1..13
- phoE, outer membrane porin PhoE: mRNA target
- cpxR, DNA-binding transcriptional dual regulator CpxR: mRNA target
